3,4-dichlorocatechol (cpd22743) in ModelSEED biochemistry

formula C6H4Cl2O2, charge 0, mass 178.0; SMILES Oc1cc(Cl)c(Cl)cc1O; InChIKey ACCHWUWBKYGKNM-UHFFFAOYSA-N

Synonyms: 4,5-dichlorobenzene-1,2-diol; 4,5-dichlorocatechol

MetaCyc CPD-10626

Formed in:
- NAD + 1,2-dichlorobenzene dihydrodiol <=> NADH + H+ + 3,4-dichlorocatechol (rxn25907)
- NADPH + O2 + 2 H+ + 3,4-Dichloroaniline => NADP + NH3 + 3,4-dichlorocatechol (rxn45508)
- NADH + O2 + 2 H+ + 3,4-Dichloroaniline => NAD + NH3 + 3,4-dichlorocatechol (rxn60595)
Consumed in:
- O2 + 3,4-dichlorocatechol => 2 H+ + 2,3-dichloro-cis,cis-muconate (rxn25910)